abhydrolase domain-containing protein 10
KEGG ortholog K13702
Symbol: ABHD10
EC: 3.1.1.93

Functional classification:
  KEGG Orthology (KO) > Brite Hierarchies > Protein families: metabolism > Peptidases and inhibitors
  Enzymes > 3. Hydrolases > 3.1  Acting on ester bonds > 3.1.1  Carboxylic-ester hydrolases > 3.1.1.93  mycophenolic acid acyl-glucuronide esterase
  Peptidases and inhibitors > Serine peptidases > Family S9: prolyl oligopeptidase family

Genes in model organisms:
  Homo sapiens (human): ABHD10
  Mus musculus (house mouse): Abhd10
  Rattus norvegicus (rat): Abhd10
  Danio rerio (zebrafish): abhd10b, abhd10a

Cross-references:
  GO: 0102390

References:
  Iwamura A et al. Human alpha/beta hydrolase domain containing 10 (ABHD10) is responsible enzyme for deglucuronidation of mycophenolic acid acyl-glucuronide in liver. J Biol Chem 287:9240-9 (2012) doi:10.1074/jbc.M111.271288
